Kinase: Sik2 (salt-inducible kinase 2)
Organism: Rattus norvegicus
Source: PhosphoSitePlus kinase-substrate dataset
Notation: residue and position, then seven residues on each side, with modifiable residues in lower case

Substrates (2):
- Sik2 (salt-inducible kinase 2): S179 LLAtWCGsPPYAAPE in Pkinase (in vitro)
- Irs1 (insulin receptor substrate 1): S789 QHLRLSSsSGRLRYT (in vivo and in vitro, mouse kinase); S789 QHLRLSSsSGRLRYT (in vitro, human kinase)
